A drug

[Efficacy]
* Antiviral, Nitric oxide releasing agent

[Diseases]
* Molluscum contagiosum

The drug described above: Berdazimer sodium (USAN/INN)
KEGG drug D12758
Also called: Zelsuvmi (TN)

[Classification]
* Anatomical Therapeutic Chemical (ATC) classification > D DERMATOLOGICALS > D06 ANTIBIOTICS AND CHEMOTHERAPEUTICS FOR DERMATOLOGICAL USE > D06B CHEMOTHERAPEUTICS FOR TOPICAL USE > D06BB Antivirals > D06BB13 Berdazimer sodium
* USP drug classification > Dermatological Agents > Topical Anti-infectives > Antivirals, Dermatological > Berdazimer
* New drug approvals in the USA [br08319.html] > New molecular entities and new therapeutic biological products
* New drug approvals in the USA, Europe and Japan [br08328.html] > Approval dates by FDA, EMA and PMDA

[Comment]
* ATC code: D06BB13
* Product: D12758<US>

[Cross-references]
* CAS: 1846565-00-1
* PubChem: 497621171
